zealexin biosynthesis

Organisms with evidence: Arabidopsis thaliana, Zea mays, Abies grandis, Santalum album, Santalum austrocaledonicum
Source: MetaCyc

Identifier: PWY-6888
Pathway class: Sesquiterpenoid Biosynthesis; Terpenoid Phytoalexin Biosynthesis
Expected taxonomic range: Viridiplantae
Expected taxonomic range: Viridiplantae

Reaction steps:
1. (2E,6E)-farnesyl diphosphate => (S)-β-bisabolene + diphosphate (EC 4.2.3.55; RXN-8429)
   enzyme: (-)-β-bisabolene synthase [Arabidopsis thaliana], encoded by AT5G44630 (At5g44630); located in cytosol
   enzyme: (S)-β-macrocarpene synthase [Zea mays], encoded by TPS6 (ZEAMMB73_Zm00001d024207); cofactors: Mg2+
   enzyme: (-)-β-bisabolene synthase [Zea mays], encoded by TPS10 (Q2NM15)
   enzyme: (-)-β-bisabolene synthase [Abies grandis], encoded by f-γhum (O64405), f-δsel1 (O64404)
   enzyme: santalene synthase, gene not recorded
   enzyme: santalene synthase [Santalum album], encoded by SSy
   enzyme: santalene synthase [Santalum austrocaledonicum], encoded by SSy
2. (S)-β-bisabolene => (S)-β-macrocarpene (EC 5.5.1.17; RXN-11903)
   enzyme: (S)-β-macrocarpene synthase [Zea mays], encoded by TPS6 (ZEAMMB73_Zm00001d024207)
3. (S)-β-macrocarpene + a reduced [NADPH-hemoprotein reductase] + oxygen => [(4S)-4-(5,5-dimethylcyclohex-1-en-1-yl)-cyclohex-1-en-1-yl] methanol + an oxidized [NADPH-hemoprotein reductase] + H2O (RXN-12656)
   enzyme: zealexin A1 synthase [Zea mays], encoded by CYP71Z18 (ZEAMMB73_Zm00001d014134)
4. [(4S)-4-(5,5-dimethylcyclohex-1-en-1-yl)-cyclohex-1-en-1-yl] methanol + oxygen + a reduced [NADPH-hemoprotein reductase] => (4S)-4-(5,5-dimethylcyclohex-1-en-1-yl)cyclohex-1-ene-1-carbaldehyde + 2 H2O + an oxidized [NADPH-hemoprotein reductase] (RXN-12657)
   enzyme: zealexin A1 synthase [Zea mays], encoded by CYP71Z18 (ZEAMMB73_Zm00001d014134)
5. (4S)-4-(5,5-dimethylcyclohex-1-en-1-yl)cyclohex-1-ene-1-carbaldehyde + a reduced [NADPH-hemoprotein reductase] + oxygen => zealexin A1 + an oxidized [NADPH-hemoprotein reductase] + H2O + H+ (RXN-12605)
   enzyme: zealexin A1 synthase [Zea mays], encoded by CYP71Z18 (ZEAMMB73_Zm00001d014134)
6. zealexin A1 => zealexin A3 (RXN-12607)
   no enzyme is linked to this step in the database
7. zealexin A3 => zealexin C3 (RXN-19640)
   no enzyme is linked to this step in the database
8. zealexin A3 + an oxidized unknown electron carrier => zealexin A4 + a reduced unknown electron carrier (RXN-19948)
   no enzyme is linked to this step in the database
   follows step 6
9. zealexin A1 => zealexin A2 (RXN-12606)
   no enzyme is linked to this step in the database
   follows step 5
10. zealexin A1 + an oxidized unknown electron carrier => zealexin B1 + a reduced unknown electron carrier (RXN-12608)
   no enzyme is linked to this step in the database
   follows step 5

Genes (7): AT5G44630, TPS6, TPS10, f-γhum, f-δsel1, SSy, CYP71Z18
